Automatic matches of the figure's words to Homo sapiens gene names (unchecked): SOCS3, TLR4, IFNR, MYD88, JAK2, JAK1, IRAK1, TRAF6, STAB2, TAB1

Caption: Schematic of PAF-mediated endotoxin tolerance. Under endotoxemic conditions, LPS binding to TLR4 recruits the adaptor protein MyD88, which initiates downstream signaling pathways, including the NF-κB signaling pathway and MAPKs. Thus, cytokine storm is initiated by the series of events. PAF-mediated endotoxin tolerance is initiated via IDO- and JAK/STAT-dependent expression of SOCS3.
Paper: Platelet-activating Factor Mediates Endotoxin Tolerance by Regulating Indoleamine 2,3-Dioxygenase-dependent Expression of the Suppressor of Cytokine Signaling 3. Kyung Tae Noh, et al. J Biol Chem. 2017 Feb 24;292(8):3290-3298. PMC5336163, F8
Pathway figure: PAF-mediated endotoxin tolerance
